Organism: Enterobacter cloacae

Member: Indole-3-pyruvate decarboxylase, gene ipdC, UniProt P23234, EC 4.1.1.74
  indole-3-pyruvate + H(+) = indole-3-acetaldehyde + CO2 [RHEA:18017]
  Cofactors: a metal cation, thiamine diphosphate

Pathway: auxin biosynthesis (plant hormone metabolism) in Enterobacter cloacae.
